Carisoprodol, aspirin and codeine phosphate
KEGG drug D11587

Properties:
- Component: Carisoprodol, Aspirin, Codeine phosphate

Efficacy:
- Analgesic

Metabolism:
- Enzyme: CYP2C19

Class:
- Metabolizing enzyme substrate
- DG01639  CYP2C19 substrate

Classification:
- USP drug classification > Skeletal Muscle Relaxants > Aspirin/ Carisoprodol/ Codeine Phosphate
- Drug groups > Metabolizing enzyme substrate > DG01639  CYP2C19 substrate
- Drug metabolizing enzymes and transporters [br08309.html] > Drug metabolizing enzymes

Comment:
- Carisoprodol is a substrate of CYP2C19.

Cross-references:
- PubChem: 405226454
